period circadian protein 1
KEGG ortholog K21944
Symbol: PER1

Pathways
- Circadian rhythm (map04710)
- Circadian entrainment (map04713)

Functional classification
- KEGG Orthology (KO) > Brite Hierarchies > Protein families: genetic information processing > DNA repair and recombination proteins
- DNA repair and recombination proteins > Eukaryotic type > Check point factors > Other check point factors

Genes in model organisms
- Homo sapiens (human): PER1
- Mus musculus (house mouse): Per1
- Rattus norvegicus (rat): Per1
- Danio rerio (zebrafish): per1b, per1a

References
- Taruscio D et al. The human per1 gene: genomic organization and promoter analysis of the first human orthologue of the Drosophila period gene. Gene 253:161-70 (2000) doi:10.1016/S0378-1119(00)00248-1
